Pathway: thiamine diphosphate biosynthesis
Organism: Clostridium kluyveri (strain ATCC 8527 / DSM 555 / NBRC 12016 / NCIMB 10680 / K1)

Class: Cofactor biosynthesis

Member: Phosphomethylpyrimidine synthase, gene thiC (CKL_1776), UniProt A5N937, EC 4.1.99.17
  5-amino-1-(5-phospho-beta-D-ribosyl)imidazole + S-adenosyl-L-methionine = 4-amino-2-methyl-5-(phosphooxymethyl)pyrimidine + CO + 5'-deoxyadenosine + formate + L-methionine + 3 H(+) [RHEA:24840]
  Cofactors: [4Fe-4S] cluster
  Evidence for the pathway: by sequence model
Member: Thiazole synthase, gene thiG (CKL_1637), UniProt A5N8P8, EC 2.8.1.10
  [ThiS sulfur-carrier protein]-C-terminal-Gly-aminoethanethioate + 2-iminoacetate + 1-deoxy-D-xylulose 5-phosphate = [ThiS sulfur-carrier protein]-C-terminal Gly-Gly + 2-[(2R,5Z)-2-carboxy-4-methylthiazol-5(2H)-ylidene]ethyl phosphate + 2 H2O + H(+) [RHEA:26297]
  Location: Cytoplasm
  Function: Catalyzes the rearrangement of 1-deoxy-D-xylulose 5-phosphate (DXP) to produce the thiazole phosphate moiety of thiamine. Sulfur is provided by the thiocarboxylate moiety of the carrier protein ThiS. In vitro, sulfur can be provided by H(2)S.
  Evidence for the pathway: by sequence model
Member: Probable tRNA sulfurtransferase, gene thiI (CKL_0817), UniProt A5N6D9, EC 2.8.1.4
  [ThiI sulfur-carrier protein]-S-sulfanyl-L-cysteine + a uridine in tRNA + 2 reduced [2Fe-2S]-[ferredoxin] + ATP + H(+) = [ThiI sulfur-carrier protein]-L-cysteine + a 4-thiouridine in tRNA + 2 oxidized [2Fe-2S]-[ferredoxin] + AMP + diphosphate [RHEA:24176]
  [ThiS sulfur-carrier protein]-C-terminal Gly-Gly-AMP + S-sulfanyl-L-cysteinyl-[cysteine desulfurase] + AH2 = [ThiS sulfur-carrier protein]-C-terminal-Gly-aminoethanethioate + L-cysteinyl-[cysteine desulfurase] + A + AMP + 2 H(+) [RHEA:43340]
  Location: Cytoplasm
  Evidence for the pathway: by sequence model

Sub-pathway: 4-methyl-5-(2-phosphoethyl)-thiazole from 5-(2-hydroxyethyl)-4-methylthiazole
Step 1 of 1: Hydroxyethylthiazole kinase, gene thiM (CKL_2918), UniProt A5N1D3, EC 2.7.1.50
  5-(2-hydroxyethyl)-4-methylthiazole + ATP = 4-methyl-5-(2-phosphooxyethyl)-thiazole + ADP + H(+) [RHEA:24212]
  Cofactors: Mg(2+)
  Evidence for the pathway: by sequence model
